Cytochrome c oxidase subunit 6A1, mitochondrial (gene COX6A1, UniProt P12074, HMDBP07038, locus 12q24.2|12q24.2); also called COX VIa-L, Cytochrome c oxidase polypeptide VIa-liver, Cytochrome c oxidase subunit VIA-liver

Organism: Homo sapiens
Type: enzyme
Location: Mitochondrion inner membrane
General function: Involved in cytochrome-c oxidase activity
Specific function: This protein is one of the nuclear-coded polypeptide chains of cytochrome c oxidase, the terminal oxidase in mitochondrial electron transport
Domains: COX6A (PF02046)

Associated metabolites:
Oxygen; Water

Gene Ontology:
Component: mitochondrial respiratory chain complex iv; mitochondrial membrane part; mitochondrial inner membrane; organelle inner membrane; organelle membrane; membrane part; membrane; cell part
Function: heme-copper terminal oxidase activity; catalytic activity; cytochrome-c oxidase activity; oxidoreductase activity

References:
PMID 14702039, PMID 15489334, PMID 1286669, PMID 16541075, PMID 2549515